MNXR200178: reaction in the MetaNetX namespace

Reaction: propanoyl-CoA + TcsB polyketide synthase = propanoyl-[TcsB polyketide synthase] + CoA
Mass and charge balanced.
Compounds:
- propanoyl-CoA (MNXM1364266; chebi:57392), C24H36N7O17P3S, charge -4, SMILES CCC(=O)SCCNC(=O)CCNC(=O)[C@H](O)C(C)(C)COP(=O)([O-])OP(=O)([O-])OC[C@H]1O[C@@H](N2C=NC3=C2N=CN=C3N)[C@H](O)[C@@H]1OP(=O)([O-])[O-]
- TcsB polyketide synthase (MNXM1563141; metacycM:TcsB-PKS), C14H25N3O8PS*2, charge -1, SMILES [*]N[C@@H](COP(=O)([O-])OCC(C)(C)[C@@H](O)C(=O)NCCC(=O)NCCS)C([*])=O
- propanoyl-[TcsB polyketide synthase] (MNXM1563067; metacycM:Propanoyl-TscB-PKS), C17H29N3O9PS*2, charge -1, SMILES [*]N[C@@H](COP(=O)([O-])OCC(C)(C)[C@@H](O)C(=O)NCCC(=O)NCCSC(=O)CC)C([*])=O
- CoA (MNXM727276; chebi:57287), C21H32N7O16P3S, charge -4, SMILES CC(C)(COP(=O)([O-])OP(=O)([O-])OC[C@H]1O[C@@H](N2C=NC3=C2N=CN=C3N)[C@H](O)[C@@H]1OP(=O)([O-])[O-])[C@@H](O)C(=O)NCCC(=O)NCCS

The same reaction in each source database:
- MetaCyc RXN-23639: propanoyl-CoA + TcsB polyketide synthase => propanoyl-[TcsB polyketide synthase] + coenzyme A
